Organism: Pseudomonas aeruginosa (strain LESB58)

Member: tRNA-cytidine(32) 2-sulfurtransferase, gene ttcA (PLES_41171), UniProt B7UWY4, EC 2.8.1.-
  cytidine(32) in tRNA + S-sulfanyl-L-cysteinyl-[cysteine desulfurase] + AH2 + ATP => 2-thiocytidine(32) in tRNA + L-cysteinyl-[cysteine desulfurase] + A + AMP + diphosphate + H(+) [RHEA:57048]
  Cofactors: Mg(2+), [4Fe-4S] cluster
  Location: Cytoplasm
  Evidence for the pathway: by sequence model

Pathway: tRNA modification in Pseudomonas aeruginosa (strain LESB58).
